Organism: Homo sapiens
Source: iPTMnet

Substrates (methylation sites) (4):
- DNMT1 (DNA methyltransferase 1): K142 (UniProt); PMID 21151116
- E2F1 (E2F transcription factor 1): K185 (UniProt); PMID 20603083
- NR1H4 (nuclear receptor subfamily 1 group H member 4): K220 (UniProt); PMID 22345554
- TP53 (tumor protein p53): K372 (UniProt); PMID 15525938

Enzyme: SETD7 (SET domain containing 7, histone lysine methyltransferase)
